Candidate Homo sapiens genes, from OCR of the figure and alias matching: SMO, SUFU, IMPACT

Caption: a – regulation of PTCH1 and SMO; b – auto-regulation of GLI1/3; c – regulation of GLI2/3 and SUFU
Paper: Hedgehog signaling in humans:
the HH_Signal pathway_db knowledge base. T.A. Bukharina, et al. Vavilovskii Zhurnal Genet Selektsii. 2025 Dec;29(7). PMC12803908, F6
Pathway figure: Schemes of mutual regulation of components in three regulatory circuits of the HH signaling pathway
